Possible Homo sapiens genes, matched automatically to the figure's text: ADAM17, RBPJ, RIN1

Caption: The therapeutic toolkit to modulate Notch signalling. The various strategies to modulate Notch signalling embrace distinct categories of molecules: (i) inhibitors of Notch pre-processing, (ii) molecules uncoupling receptor-ligand interactions including receptor and ligand antibodies and decoys as well as chemical compounds; (iii) inhibitors of NICD formation at the level of the S2 and S3 cleavages, mainly represented by the class of γ-secretase inhibitors (GSIs) and (iv) inhibitors of the trimeric transcriptional complex (RBPJ-MAML1-NICD) assembly. DSL ligands Delta/Serrate/LAG2 ligand, NECD Notch extracellular domain, NEXT Notch extracellular truncation fragment, NTMD Notch transmembrane domain, NICD Notch intracellular domain
Paper: Notch-ing up knowledge on molecular mechanisms of skin fibrosis: focus on the multifaceted Notch signalling pathway. Angelo Giuseppe Condorelli, et al. J Biomed Sci. 2021;28:36. PMC8106838, F4
Pathway figure: Therapeutic toolkit to modulate Notch signalling
